Rpl4 (MGI:MGI:1915141)
Organism: Mus musculus
Type: Gene Ontology causal activity model

Annotated activities:
- Rpl4 has protein binding; input Rbm3 [PMID 15684048]
Other statements:
- Rpl4 (part of ribonucleoprotein complex) [PMID 18809582]